MNXR205350: reaction in the MetaNetX namespace

Reaction: 3-oxohexacosanoyl-CoA + NADPH = 3(S)-Hydroxy-Hexacosenoyl Coenzyme A + NADP(+)
Not balanced or not checked.
Compounds:
- 3-oxohexacosanoyl-CoA (MNXM1106079; chebi:73980), C47H80N7O18P3S, charge -4, SMILES CCCCCCCCCCCCCCCCCCCCCCCC(=O)CC(=O)SCCNC(=O)CCNC(=O)[C@H](O)C(C)(C)COP(=O)([O-])OP(=O)([O-])OC[C@H]1O[C@@H](N2C=NC3=C2N=CN=C3N)[C@H](O)[C@@H]1OP(=O)([O-])[O-]
- NADPH (MNXM738702; chebi:57783), C21H26N7O17P3, charge -4, SMILES NC(=O)C1=CN([C@@H]2O[C@H](COP(=O)([O-])OP(=O)([O-])OC[C@H]3O[C@@H](N4C=NC5=C4N=CN=C5N)[C@H](OP(=O)([O-])[O-])[C@@H]3O)[C@@H](O)[C@H]2O)C=CC1
- 3(S)-Hydroxy-Hexacosenoyl Coenzyme A (MNXM1560523; vmhM:M00715), C47H80N7O18P3S, charge -4, SMILES CCCCCCCCCCCCCCCCCCCCCCCC([O-])=CC(=O)SCCN=C([O-])CCN=C([O-])[C@H](O)C(C)(C)COP(=O)(O)OP(=O)(O)OC[C@H]1O[C@@H](N2C=NC3=C(N)N=CN=C32)[C@H](O)[C@@H]1OP(=O)([O-])O
- NADP(+) (MNXM5; chebi:58349), C21H25N7O17P3, charge -3, SMILES NC(=O)C1=CC=C[N+]([C@@H]2O[C@H](COP(=O)([O-])OP(=O)([O-])OC[C@H]3O[C@@H](N4C=NC5=C4N=CN=C5N)[C@H](OP(=O)([O-])[O-])[C@@H]3O)[C@@H](O)[C@H]2O)=C1

The same reaction in each source database:
- VMH HMR_2334: h + Nicotinamide adenine dinucleotide phosphate - reduced + 3-Oxohexacosyl-CoA => Nicotinamide adenine dinucleotide phosphate + 3(S)-Hydroxy-Hexacosenoyl Coenzyme A
